fbxw7 (ZFIN:ZDB-GENE-090313-79)
GO-CAM causal activity model. Organism: Danio rerio.

Annotated activities:
- fbxw7 acts causally upstream of or within negative regulation of myelination [PMID 26538655]
- fbxw7 acts causally upstream of or within negative regulation of Notch signaling pathway [PMID 22554084]
- fbxw7 acts causally upstream of or within regulation of myelination [PMID 28855284]
- fbxw7 acts causally upstream of or within angiogenesis [PMID 22848434]
- fbxw7 acts causally upstream of or within regulation of TOR signaling [PMID 26538655]